Data on one enzyme class from the literature (BRENDA) (part 5 of 5)
Reaction: ATP + acetate + CoA = AMP + diphosphate + acetyl-CoA

Sofeo, N.; Hart, J.H.; Butler, B.; Oliver, D.J.; Yandeau-Nelson, M.D.; Nikolau, B.J. Altering the substrate specificity of acetyl-CoA synthetase by rational mutagenesis of the carboxylate binding pocket (2019), ACS Synth. Biol., 8, 1325-1336.
Organisms: Arabidopsis thaliana
kcat: 0.077 s-1 for 3-methylvalerate (mutant enzyme T324G, purified with Tris-HCl buffer, at pH 7.5 and 37°C); 0.13 s-1 for Butyrate (mutant enzyme T324G, purified with Tris-HCl buffer, at pH 7.5 and 37°C); 0.17 s-1 for 4-methylvalerate (mutant enzyme T324G, purified with Tris-HCl buffer, at pH 7.5 and 37°C); 0.23 s-1 for Isobutyrate (mutant enzyme T324G, purified with Tris-HCl buffer, at pH 7.5 and 37°C); 0.33 s-1 for Isobutyrate (mutant enzyme T324V, purified with Tris-HCl buffer, at pH 7.5 and 37°C); 0.6 s-1 for acetate (mutant enzyme T324G/V399A/W427G, purified with HEPES buffer, at pH 7.5 and 37°C); 0.66 s-1 for propionate (wild type enzyme, purified with Tris-HCl buffer, at pH 7.5 and 37°C); 0.99 s-1 for acetate (mutant enzyme T324V, purified with Tris-HCl buffer, at pH 7.5 and 37°C); 1.1 s-1 for propionate (mutant enzyme T324V, purified with Tris-HCl buffer, at pH 7.5 and 37°C); 1.5 s-1 for 4-methylhexanoate (mutant enzyme I323A/V399A/W427G, purified with HEPES buffer, at pH 7.5 and 37°C); 1.5 s-1 for Isobutyrate (mutant enzyme W427S, purified with HEPES buffer, at pH 7.5 and 37°C); 1.78 s-1 for propionate (mutant enzyme T324G, purified with Tris-HCl buffer, at pH 7.5 and 37°C); 1.9 s-1 for 3-methylvalerate (mutant enzyme I323A/V399A/W427G, purified with HEPES buffer, at pH 7.5 and 37°C); 1.91 s-1 for acetate (mutant enzyme T324G, purified with Tris-HCl buffer, at pH 7.5 and 37°C); 2.2 s-1 for valerate (mutant enzyme I323A/V399G/W427G, purified with HEPES buffer, at pH 7.5 and 37°C); 2.22 s-1 for Heptanoate (mutant enzyme I323A/V399A/W427G, purified with HEPES buffer, at pH 7.5 and 37°C); 2.41 s-1 for acetate (wild type enzyme, purified with Tris-HCl buffer, at pH 7.5 and 37°C); 2.5 s-1 for 3-methylvalerate (mutant enzyme I323A/V399G/W427G, purified with HEPES buffer, at pH 7.5 and 37°C); 2.5 s-1 for propionate (mutant enzyme W427V, purified with HEPES buffer, at pH 7.5 and 37°C); 2.65 s-1 for propionate (mutant enzyme V399A, purified with Tris-HCl buffer, at pH 7.5 and 37°C); 2.67 s-1 for hexanoate (mutant enzyme I323A/V399A/W427G, purified with HEPES buffer, at pH 7.5 and 37°C); 2.7 s-1 for valerate (mutant enzyme I323A/V399A/W427G, purified with HEPES buffer, at pH 7.5 and 37°C); 3 s-1 for 4-methylvalerate (mutant enzyme I323A/V399G/W427G, purified with HEPES buffer, at pH 7.5 and 37°C); 3.04 s-1 for acetate (mutant enzyme V399A, purified with Tris-HCl buffer, at pH 7.5 and 37°C); 3.04 s-1 for Octanoate (mutant enzyme V399A/W427G, purified with Tris-HCl buffer, at pH 7.5 and 37°C); 3.2 s-1 for Isobutyrate (mutant enzyme I323A/V399A/W427G, purified with HEPES buffer, at pH 7.5 and 37°C); 3.3 s-1 for propionate (mutant enzyme T324G/V399A/W427G, purified with HEPES buffer, at pH 7.5 and 37°C); 3.3 s-1 for propionate (mutant enzyme I323A/V399A/W427G, purified with HEPES buffer, at pH 7.5 and 37°C); 3.8 s-1 for Butyrate (mutant enzyme I323A/V399G/W427G, purified with HEPES buffer, at pH 7.5 and 37°C); 3.9 s-1 for 3-methylvalerate (mutant enzyme T324V, purified with Tris-HCl buffer, at pH 7.5 and 37°C); 4 s-1 for Isobutyrate (mutant enzyme T324G/V399A/W427G, purified with HEPES buffer, at pH 7.5 and 37°C); 4.5 s-1 for Octanoate (mutant enzyme I323A/V399G/W427G, purified with HEPES buffer, at pH 7.5 and 37°C); 4.8 s-1 for hexanoate (mutant enzyme I323A/V399G/W427G, purified with HEPES buffer, at pH 7.5 and 37°C); 5.07 s-1 for acetate (mutant enzyme V399A/W427G, purified with Tris-HCl buffer, at pH 7.5 and 37°C); 5.2 s-1 for Octanoate (mutant enzyme T324G/V399A/W427G, purified with HEPES buffer, at pH 7.5 and 37°C); 5.4 s-1 for Heptanoate (mutant enzyme I323A/V399G/W427G, purified with HEPES buffer, at pH 7.5 and 37°C); 5.7 s-1 for acetate (wild type enzyme, purified with HEPES buffer, at pH 7.5 and 37°C); 5.7 s-1 for hexanoate (mutant enzyme T324G/V399A/W427G, purified with HEPES buffer, at pH 7.5 and 37°C); 5.8 s-1 for Octanoate (mutant enzyme W427G, purified with Tris-HCl buffer, at pH 7.5 and 37°C); 5.9 s-1 for 4-methylhexanoate (mutant enzyme T324G/V399A/W427G, purified with HEPES buffer, at pH 7.5 and 37°C)
kcat: 6.1 s-1 for Octanoate (mutant enzyme I323A/V399A/W427G, purified with HEPES buffer, at pH 7.5 and 37°C); 6.2 s-1 for propionate (mutant enzyme W427G, purified with Tris-HCl buffer, at pH 7.5 and 37°C); 6.6 s-1 for 4-methylvalerate (mutant enzyme T324G/V399A/W427G, purified with HEPES buffer, at pH 7.5 and 37°C); 6.7 s-1 for Butyrate (mutant enzyme T324G/V399A/W427G, purified with HEPES buffer, at pH 7.5 and 37°C); 6.7 s-1 for 4-methylvalerate (mutant enzyme I323A/V399A/W427G, purified with HEPES buffer, at pH 7.5 and 37°C); 7.2 s-1 for valerate (mutant enzyme T324S/V399A/W427G, purified with HEPES buffer, at pH 7.5 and 37°C); 7.2 s-1 for acetate (mutant enzyme W427S, purified with HEPES buffer, at pH 7.5 and 37°C); 7.7 s-1 for 3-methylvalerate (mutant enzyme T324G/V399A/W427G, purified with HEPES buffer, at pH 7.5 and 37°C); 8.2 s-1 for 4-methylvalerate (mutant enzyme T324S/V399A/W427G, purified with HEPES buffer, at pH 7.5 and 37°C); 8.8 s-1 for valerate (mutant enzyme T324G/V399A/W427G, purified with HEPES buffer, at pH 7.5 and 37°C); 9.12 s-1 for Heptanoate (mutant enzyme V399A/W427G, purified with Tris-HCl buffer, at pH 7.5 and 37°C); 9.2 s-1 for hexanoate (mutant enzyme V399A/W427G, purified with Tris-HCl buffer, at pH 7.5 and 37°C); 9.4 s-1 for Butyrate (mutant enzyme W427G, purified with Tris-HCl buffer, at pH 7.5 and 37°C); 10.6 s-1 for acetate (mutant enzyme W427V, purified with HEPES buffer, at pH 7.5 and 37°C); 10.8 s-1 for Butyrate (mutant enzyme W427A, purified with HEPES buffer, at pH 7.5 and 37°C); 11 s-1 for Heptanoate (mutant enzyme W427G, purified with Tris-HCl buffer, at pH 7.5 and 37°C); 11 s-1 for Heptanoate (mutant enzyme T324G/V399A/W427G, purified with HEPES buffer, at pH 7.5 and 37°C); 11 s-1 for acetate (mutant enzyme W427A, purified with HEPES buffer, at pH 7.5 and 37°C); 11.7 s-1 for acetate (mutant enzyme W427F, purified with HEPES buffer, at pH 7.5 and 37°C); 12.25 s-1 for valerate (mutant enzyme V399A/W427G, purified with Tris-HCl buffer, at pH 7.5 and 37°C); 12.94 s-1 for propionate (mutant enzyme V399A/W427G, purified with Tris-HCl buffer, at pH 7.5 and 37°C); 13 s-1 for hexanoate (mutant enzyme W427G, purified with Tris-HCl buffer, at pH 7.5 and 37°C); 13.8 s-1 for valerate (mutant enzyme W427G, purified with Tris-HCl buffer, at pH 7.5 and 37°C); 14.3 s-1 for acetate (mutant enzyme W427G, purified with Tris-HCl buffer, at pH 7.5 and 37°C); 14.87 s-1 for Butyrate (mutant enzyme V399A/W427G, purified with Tris-HCl buffer, at pH 7.5 and 37°C); 15 s-1 for acetate (mutant enzyme W427H, purified with HEPES buffer, at pH 7.5 and 37°C); 19 s-1 for Butyrate (mutant enzyme T324S/V399A/W427G, purified with HEPES buffer, at pH 7.5 and 37°C); 21 s-1 for propionate (mutant enzyme W427A, purified with HEPES buffer, at pH 7.5 and 37°C)
Variants: I323A/V399A/W427G (the mutant shows activity with butyrate, isobutyrate, valerate, 3-methylvalerate, 4-methylvalerate, hexanoate, heptanoate, and octanoate); I323A/V399G/W427G (the mutant shows activity with butyrate, isobutyrate, valerate, 3-methylvalerate, 4-methylvalerate, hexanoate, heptanoate, and octanoate); T324G (the mutant shows wild type activity with acetate and weak activity with propionate, butyrate, isobutyrate, 3-methylvalerate, and 4-methylvalerate); T324G/V399A/W427G (the mutant shows activity with butyrate, isobutyrate, valerate, 3-methylvalerate, 4-methylvalerate, hexanoate, heptanoate, and octanoate); T324S/V399A/W427G (the mutant shows activity with butyrate, isobutyrate, valerate, 3-methylvalerate, 4-methylvalerate, hexanoate, heptanoate, and octanoate); T324Y (inactive); T32V (the mutant shows strongly increased activity with acetate and propionate compared to the wild type enzyme); V399A (the mutant shows strongly reduced activity with acetate and propionate compared to the wild type enzyme); V399A/W427G (the mutant shows strongly reduced activity with acetate compared to the wild type enzyme but exhibits strong activity with butyrate and some activity with butyrate, valerate, hexanoate, hepatanoate, and octanoate); W427A (the mutant shows strongly reduced activity with acetate compared to the wild type enzyme and some activity with butyrate); W427F (the mutant shows strongly reduced activity with acetate compared to the wild type enzyme); W427G (the mutant shows strongly reduced activity with acetate compared to the wild type enzyme but exhibits some activity with butyrate, valerate, hexanoate, hepatanoate, and octanoate); W427H (the mutant shows strongly reduced activity with acetate compared to the wild type enzyme); W427S (the mutant shows strongly reduced activity with acetate compared to the wild type enzyme and some activity with isobutyrate); W427V (the mutant shows strongly reduced activity with acetate compared to the wild type enzyme)
Cloning: expressed in Escherichia coli Arctic Express cells
Purification: with Tris or HEPES buffer using Ni-NTA agarose column chromatography
kcat/KM Value [1/(mM*s)]: 0.018 (mutant enzyme T324G/V399A/W427G, purified with HEPES buffer, at pH 7.5 and 37°C); 0.03 (mutant enzyme T324V, purified with Tris-HCl buffer, at pH 7.5 and 37°C); 0.03 (mutant enzyme T324G/V399A/W427G, purified with HEPES buffer, at pH 7.5 and 37°C); 0.03 (mutant enzyme I323A/V399A/W427G, purified with HEPES buffer, at pH 7.5 and 37°C); 0.06 (mutant enzyme W427V, purified with HEPES buffer, at pH 7.5 and 37°C); 0.07 (mutant enzyme T324G/V399A/W427G, purified with HEPES buffer, at pH 7.5 and 37°C); 0.11 (mutant enzyme V399A/W427G, purified with Tris-HCl buffer, at pH 7.5 and 37°C); 0.12 (mutant enzyme W427G, purified with Tris-HCl buffer, at pH 7.5 and 37°C); 0.15 (mutant enzyme T324V, purified with Tris-HCl buffer, at pH 7.5 and 37°C); 0.16 (wild type enzyme, purified with Tris-HCl buffer, at pH 7.5 and 37°C); 0.16 (mutant enzyme W427G, purified with Tris-HCl buffer, at pH 7.5 and 37°C); 0.33 (mutant enzyme T324G/V399A/W427G, purified with HEPES buffer, at pH 7.5 and 37°C); 0.41 (mutant enzyme V399A/W427G, purified with Tris-HCl buffer, at pH 7.5 and 37°C); 0.48 (mutant enzyme V399A/W427G, purified with Tris-HCl buffer, at pH 7.5 and 37°C); 0.56 (mutant enzyme T324G, purified with Tris-HCl buffer, at pH 7.5 and 37°C); 0.62 (mutant enzyme I323A/V399G/W427G, purified with HEPES buffer, at pH 7.5 and 37°C); 0.68 (mutant enzyme T324G, purified with Tris-HCl buffer, at pH 7.5 and 37°C); 0.8 (mutant enzyme I323A/V399G/W427G, purified with HEPES buffer, at pH 7.5 and 37°C); 0.81 (mutant enzyme W427S, purified with HEPES buffer, at pH 7.5 and 37°C); 0.85 (mutant enzyme V399A, purified with Tris-HCl buffer, at pH 7.5 and 37°C); 0.9 (mutant enzyme I323A/V399G/W427G, purified with HEPES buffer, at pH 7.5 and 37°C); 0.9 (mutant enzyme W427A, purified with HEPES buffer, at pH 7.5 and 37°C); 0.99 (mutant enzyme V399A, purified with Tris-HCl buffer, at pH 7.5 and 37°C); 1 (mutant enzyme I323A/V399G/W427G, purified with HEPES buffer, at pH 7.5 and 37°C); 1 (mutant enzyme W427S, purified with HEPES buffer, at pH 7.5 and 37°C); 1 (mutant enzyme W427V, purified with HEPES buffer, at pH 7.5 and 37°C); 1.03 (mutant enzyme W427G, purified with Tris-HCl buffer, at pH 7.5 and 37°C); 1.1 (mutant enzyme W427G, purified with Tris-HCl buffer, at pH 7.5 and 37°C); 1.1 (mutant enzyme I323A/V399G/W427G, purified with HEPES buffer, at pH 7.5 and 37°C); 1.1 (mutant enzyme W427H, purified with HEPES buffer, at pH 7.5 and 37°C); 1.2 (mutant enzyme I323A/V399A/W427G, purified with HEPES buffer, at pH 7.5 and 37°C); 1.2 (mutant enzyme T324S/V399A/W427G, purified with HEPES buffer, at pH 7.5 and 37°C); 1.22 (mutant enzyme I323A/V399A/W427G, purified with HEPES buffer, at pH 7.5 and 37°C); 1.3 (mutant enzyme V399A/W427G, purified with Tris-HCl buffer, at pH 7.5 and 37°C); 1.32 (mutant enzyme W427G, purified with Tris-HCl buffer, at pH 7.5 and 37°C); 1.47 (mutant enzyme I323A/V399A/W427G, purified with HEPES buffer, at pH 7.5 and 37°C); 1.57 (mutant enzyme I323A/V399A/W427G, purified with HEPES buffer, at pH 7.5 and 37°C); 1.6 (mutant enzyme V399A/W427G, purified with Tris-HCl buffer, at pH 7.5 and 37°C); 1.6 (mutant enzyme T324G, purified with Tris-HCl buffer, at pH 7.5 and 37°C); 1.6 (mutant enzyme I323A/V399A/W427G, purified with HEPES buffer, at pH 7.5 and 37°C); 1.8 (mutant enzyme T324V, purified with Tris-HCl buffer, at pH 7.5 and 37°C); 1.9 (mutant enzyme T324G, purified with Tris-HCl buffer, at pH 7.5 and 37°C); 1.9 (mutant enzyme I323A/V399G/W427G, purified with HEPES buffer, at pH 7.5 and 37°C); 2 (mutant enzyme T324G/V399A/W427G, purified with HEPES buffer, at pH 7.5 and 37°C); 2.1 (mutant enzyme W427A, purified with HEPES buffer, at pH 7.5 and 37°C); 2.11 (mutant enzyme I323A/V399A/W427G, purified with HEPES buffer, at pH 7.5 and 37°C); 2.13 (mutant enzyme W427G, purified with Tris-HCl buffer, at pH 7.5 and 37°C); 2.4 (mutant enzyme T324G, purified with Tris-HCl buffer, at pH 7.5 and 37°C); 2.4 (mutant enzyme T324G/V399A/W427G, purified with HEPES buffer, at pH 7.5 and 37°C)
kcat/KM Value [1/(mM*s)]: 2.4 (mutant enzyme I323A/V399G/W427G, purified with HEPES buffer, at pH 7.5 and 37°C); 2.9 (mutant enzyme T324G/V399A/W427G, purified with HEPES buffer, at pH 7.5 and 37°C); 3.1 (mutant enzyme V399A/W427G, purified with Tris-HCl buffer, at pH 7.5 and 37°C); 3.3 (mutant enzyme W427G, purified with Tris-HCl buffer, at pH 7.5 and 37°C); 4.62 (mutant enzyme I323A/V399A/W427G, purified with HEPES buffer, at pH 7.5 and 37°C); 4.9 (mutant enzyme T324S/V399A/W427G, purified with HEPES buffer, at pH 7.5 and 37°C); 6 (mutant enzyme W427A, purified with HEPES buffer, at pH 7.5 and 37°C); 6.7 (mutant enzyme T324S/V399A/W427G, purified with HEPES buffer, at pH 7.5 and 37°C); 8.9 (wild type enzyme, purified with Tris-HCl buffer, at pH 7.5 and 37°C); 9.9 (mutant enzyme V399A/W427G, purified with Tris-HCl buffer, at pH 7.5 and 37°C); 10.4 (mutant enzyme T324G, purified with Tris-HCl buffer, at pH 7.5 and 37°C); 15 (mutant enzyme T324G/V399A/W427G, purified with HEPES buffer, at pH 7.5 and 37°C); 15.2 (mutant enzyme W427F, purified with HEPES buffer, at pH 7.5 and 37°C); 22 (mutant enzyme T324G/V399A/W427G, purified with HEPES buffer, at pH 7.5 and 37°C); 24 (mutant enzyme T324V, purified with Tris-HCl buffer, at pH 7.5 and 37°C); 29 (mutant enzyme T324G/V399A/W427G, purified with HEPES buffer, at pH 7.5 and 37°C); 43 (mutant enzyme T324G/V399A/W427G, purified with HEPES buffer, at pH 7.5 and 37°C); 48 (wild type enzyme, purified with HEPES buffer, at pH 7.5 and 37°C)

Mouterde, L.M.M.; Stewart, J.D. Application of acetyl-CoA synthetase from Methanothermobacter thermautotrophicus to non-native substrates (2019), Enzyme Microb. Technol., 128, 67-71.
Organisms: Methanothermobacter thermautotrophicus, Methanothermobacter thermautotrophicus Z245
Natural substrates and products: ATP + acetate + CoA -> AMP + diphosphate + acetyl-CoA [Methanothermobacter thermautotrophicus, Methanothermobacter thermautotrophicus Z245]; ATP + propionate + CoA -> AMP + diphosphate + propionyl-CoA [Methanothermobacter thermautotrophicus, Methanothermobacter thermautotrophicus Z245]
Substrates and products: ATP + (3E)-hex-3-enoate + CoA -> AMP + diphosphate + (3E)-hex-3-enoyl-CoA (mutant W416G shows 55% activity compared to hex-5-enoate) [Methanothermobacter thermautotrophicus]; ATP + acetate + CoA -> AMP + diphosphate + acetyl-CoA (mutant W416G shows 43% activity compared to hex-5-enoate) [Methanothermobacter thermautotrophicus, Methanothermobacter thermautotrophicus Z245]; ATP + but-3-enoate + CoA -> AMP + diphosphate + but-3-enoyl-CoA (mutant W416G shows 14% activity compared to hex-5-enoate) [Methanothermobacter thermautotrophicus]; ATP + butanoate + CoA -> AMP + diphosphate + butanoyl-CoA (mutant W416G shows 35% activity compared to hex-5-enoate) [Methanothermobacter thermautotrophicus]; ATP + hept-6-enoate + CoA -> AMP + diphosphate + hept-6-enoyl-CoA (mutant W416G shows 73% activity with hex-5-enoate) [Methanothermobacter thermautotrophicus]; ATP + hept-6-ynoate + CoA -> AMP + diphosphate + hept-6-ynoyl-CoA (mutant W416G shows 67% activity compared to hex-5-enoate) [Methanothermobacter thermautotrophicus]; ATP + heptanoate + CoA -> AMP + diphosphate + heptanoyl-CoA (mutant W416G shows 64% activity compared to hex-5-enoate) [Methanothermobacter thermautotrophicus]; ATP + hex-5-enoate + CoA -> AMP + diphosphate + hex-5-enoyl-CoA (mutant W416G shows 100% activity with hex-5-enoate) [Methanothermobacter thermautotrophicus]; ATP + hex-5-ynoate + CoA -> AMP + diphosphate + hex-5-ynoyl-CoA (mutant W416G shows 86% activity compared to hex-5-enoate) [Methanothermobacter thermautotrophicus]; ATP + hexanoate + CoA -> AMP + diphosphate + hexanoyl-CoA (mutant W416G shows 97% activity compared to hex-5-enoate) [Methanothermobacter thermautotrophicus]; ATP + octanoate + CoA -> AMP + diphosphate + octanoyl-CoA (mutant W416G shows 11% activity compared to hex-5-enoate) [Methanothermobacter thermautotrophicus]; ATP + pent-3-enoate + CoA -> AMP + diphosphate + pent-3-enoyl-CoA (mutant W416G shows 72% activity compared to hex-5-enoate) [Methanothermobacter thermautotrophicus]; ATP + pent-4-ynoate + CoA -> AMP + diphosphate + pent-4-ynoyl-CoA (mutant W416G shows 60% activity compared to hex-5-enoate) [Methanothermobacter thermautotrophicus]; ATP + pentanoate + CoA -> AMP + diphosphate + pentanoyl-CoA (mutant W416G shows 67% activity compared to hex-5-enoate) [Methanothermobacter thermautotrophicus]; ATP + propanoate + CoA -> AMP + diphosphate + propanoyl-CoA (mutant W416G shows 20% activity compared to hex-5-enoate) [Methanothermobacter thermautotrophicus, Methanothermobacter thermautotrophicus Z245]; hexadecanoic acid, pent-4-ynoic acid and acrylic acid are not a substrate for mutant W416G [Methanothermobacter thermautotrophicus, Methanothermobacter thermautotrophicus Z245]
Metals and ions: Mg2+ (20 mM used in assay conditions) [Methanothermobacter thermautotrophicus]
Variants: W416G (the mutant enzyme shows a broad selectivity accepting unsaturated acids with straight chain carboxylic acids from C2 to C8, for omega-alkenyl straight chain carboxylic acids from C4 to C7 and for omega-alkynyl straight chain carboxylic acids from C5 to C7) [Methanothermobacter thermautotrophicus]
Cloning: expressed in Escherichia coli BL21(DE3) cells [Methanothermobacter thermautotrophicus]
Purification: Ni-NTA agarose column chromatography, and Superdex 200 gel filtration [Methanothermobacter thermautotrophicus]

Enzyme: EC 6.2.1.1: acetate-CoA ligase.
Sofeo 2019, Names used: Acetyl-CoA synthase; ACS
Mouterde 2019, Names used: Acetyl-CoA synthase [Methanothermobacter thermautotrophicus]; ACS1 [Methanothermobacter thermautotrophicus]; Short-chain acyl-CoA synthetase [Methanothermobacter thermautotrophicus]